Left side:
- L-tyrosine [L-tyrosine zwitterion]: CHEBI:58315; formula C9H11NO3, charge 0; SMILES [NH3+][C@@H](Cc1ccc(O)cc1)C(=O)[O-]
- O2 [dioxygen]: CHEBI:15379; formula O2, charge 0; SMILES O=O
- H2O [water]: CHEBI:15377; formula H2O, charge 0; SMILES O
Right side:
- 3-(4-hydroxyphenyl)pyruvate: CHEBI:36242; formula C9H7O4, charge -1; SMILES O=C([O-])C(=O)Cc1ccc(O)cc1
- H2O2 [hydrogen peroxide]: CHEBI:16240; formula H2O2, charge 0; SMILES OO
- NH4(+) [ammonium]: CHEBI:28938; formula H4N, charge 1; SMILES [NH4+]
Reaction SMILES (left to right): [NH3+][C@@H](CC1=CC=C(O)C=C1)C(=O)[O-].O=O.[H]O[H]>>O=C([O-])C(=O)CC1=CC=C(O)C=C1.[H]OO[H].[H][N+]([H])([H])[H]
Status: approved, chemically balanced.

Enzymes curated in Swiss-Prot (21 proteins, 18 organisms):
- Bothrops alternatus (Urutu) (Rhinocerophis alternatus): L-amino-acid oxidase (P0DI86; experimental; PMID:15142548)
- Bothrops atrox (Barba amarilla) (Fer-de-lance): L-amino-acid oxidase (P0CC17; experimental; PMID:18804547)
- Bothrops jararacussu (Jararacussu): L-amino-acid oxidase BjussuLAAO-II (P0DV78; experimental; PMID:30534149); L-amino-acid oxidase BjussuLAAO-I (Q6TGQ9; experimental; PMID:22490662)
- Bothrops leucurus (Whitetail lancehead): L-amino-acid oxidase (P0DI89; experimental; PMID:21539897)
- Bothrops moojeni (Lance-headed viper) (Caissaca): L-amino-acid oxidase BmooLAAO-I (Q6TGQ8; experimental; PMID:17320169, PMID:30534149)
- Bothrops pirajai (Piraja's lancehead): L-amino-acid oxidase (P0C2D1; experimental; PMID:16809041)
- Bungarus fasciatus (Banded krait) (Pseudoboa fasciata): L-amino-acid oxidase (A8QL52; experimental; PMID:19393676)
- Cerastes cerastes (Horned desert viper): L-amino acid oxidase (P0DQH9; experimental; PMID:30647580)
- Daboia russelii (Russel's viper) (Vipera russelii): L-amino-acid oxidase (G8XQX1; experimental; PMID:21802487); L-amino-acid oxidase L2 (P0DI90; experimental; PMID:18384385); L-amino-acid oxidase L1 (P86535; experimental; PMID:18384385)
- Hebeloma cylindrosporum: L-amino-acid oxidase 4 (S4S6Z0; physiological direction left-to-right; experimental; PMID:30631897, PMID:32852125, PMID:39152524)
- Homo sapiens (Human): IL4I1, L-amino-acid oxidase (Q96RQ9; physiological direction left-to-right; experimental; PMID:17356132, PMID:32818467)
- Lachesis muta (South American bushmaster): L-amino acid oxidase Lm29 (J7H670; experimental; PMID:22963728)
- Micrurus mipartitus (Red-tailed coral snake): L-amino acid oxidase (A0A2U8QPE6; experimental; PMID:29900074)
- Naja kaouthia (Monocled cobra) (Naja siamensis): L-amino-acid oxidase (P0C2D4; experimental; PMID:1612186)
- Ophiophagus hannah (King cobra) (Naja hannah): L-amino-acid oxidase (P81383; experimental; PMID:2044840)
- Rhodococcus opacus (Nocardia opaca): L-amino acid oxidase (Q8VPD4; experimental)
- Mus musculus (Mouse): Il4i1, L-amino-acid oxidase (O09046; physiological direction left-to-right; by similarity)
- Mus spretus (Western Mediterranean mouse) (Mus musculus spretus): Il4i1, L-amino-acid oxidase (O08615; physiological direction left-to-right; by similarity)

Literature: PMID:39152524, PMID:24738050, PMID:22490662

These participants make up RHEA:61248: L-tyrosine + O2 + H2O = 3-(4-hydroxyphenyl)pyruvate + H2O2 + NH4(+)
Gene Ontology function: GO:0001716 L-amino-acid oxidase activity
Cross-references: MetaCyc RXN-12487; KEGG R00729
Specific form of: an L-alpha-amino acid + O2 + H2O = a 2-oxocarboxylate + H2O2 + NH4(+) (RHEA:13781)
